# 3-(2'-Methylthio)ethylmalic acid
KEGG compound C17212
Also called: 3-(2'-Methylthio)ethylmalate

Properties:
Formula: C7H12O5S
Exact mass: 208.0405
Mol weight: 208.23

Reactions:
2-(2'-Methylthio)ethylmalic acid <=> 3-(2'-Methylthio)ethylmalic acid (R08620, EC 4.2.1.170)
3-(2'-Methylthio)ethylmalic acid + NAD+ <=> 2-Oxo-5-methylthiopentanoic acid + CO2 + NADH + H+ (R08621, EC 1.1.1.-)

Pathways:
Glucosinolate biosynthesis (map00966)
Biosynthesis of secondary metabolites (map01110)
2-Oxocarboxylic acid metabolism (map01210)

Cross-references:
PubChem: 96023620
ChEBI: 80963
J-GLOBAL: J2.805.980I
